# Hereditary angioedema
KEGG disease H01006
Category: Cardiovascular disease

Hereditary angioedema (HAE) is a rare genetic disorder, manifested by recurrent episodes of angioedema localized to the skin or mucosa of the gastrointestinal tract or larynx. The laryngeal angioedema is potentially lethal. The classic forms, HAE types I and II, result from deficiency of the plasma protease inhibitor, C1 inhibitor (C1INH). Type I HAE is caused by decreased expression of C1INH in the plasma whereas type 2 HAE, consisting approximately 15% of patients with HAE, is due to expression of a dysfunctional C1INH protein. HAE type III has been observed exclusively in women and appears to be correlated with high estrogen levels.

## Genes
* (HAE1/2) SERPING1 (serpin family G member 1)
* (HAE3) F12 (coagulation factor XII)
* (HAE4) PLG (plasminogen)
* (HAE5) ANGPT1 (angiopoietin 1)
* (HAE6) KNG1 (kininogen 1)
* (HAE7) MYOF (myoferlin)
* (HAE8) HS3ST6 (heparan sulfate-glucosamine 3-sulfotransferase 6)

## Pathways
* Complement and coagulation cascades (hsa04610)

## Networks
* Coagulation cascade (nt06514)

## Drugs
* Icatibant acetate
* Ecallantide
* Conestat alfa
* Lanadelumab
* Berotralstat hydrochloride
* Garadacimab
* Sebetralstat
* Donidalorsen sodium
* Danazol

## Classification
* Human diseases in ICD-11 classification > 04 Diseases of the immune system > Primary immunodeficiencies > 4A00  Primary immunodeficiencies due to disorders of innate immunity
* Pathway-based classification of diseases > Immune system > nt06514  Coagulation cascade

## Cross-references
* ICD-11: 4A00.14
* MeSH: D056829 D056828
* OMIM: 106100 610618 619360 619361 619363 619366 619367

## References
* Davis AE 3rd. The pathogenesis of hereditary angioedema. Transfus Apher Sci 29:195-203 (2003) doi:10.1016/j.transci.2003.08.012
* Davis AE 3rd. The pathophysiology of hereditary angioedema. Clin Immunol 114:3-9 (2005) doi:10.1016/j.clim.2004.05.007
* Cichon S et al. Increased activity of coagulation factor XII (Hageman factor) causes hereditary angioedema type III. Am J Hum Genet 79:1098-104 (2006) doi:10.1086/509899
* Farkas H et al. Screening for Plasminogen Mutations in Hereditary Angioedema Patients. Genes (Basel) 12:402 (2021) doi:10.3390/genes12030402
* Bafunno V et al. Mutation of the angiopoietin-1 gene (ANGPT1) associates with a new type of hereditary angioedema. J Allergy Clin Immunol 141:1009-1017 (2018) doi:10.1016/j.jaci.2017.05.020
* Loules G et al. Deciphering the Genetics of Primary Angioedema with Normal Levels of C1 Inhibitor. J Clin Med 9:E3402 (2020) doi:10.3390/jcm9113402
* Santacroce R et al. The Genetics of Hereditary Angioedema: A Review. J Clin Med 10:2023 (2021) doi:10.3390/jcm10092023
